Pathway figure: Convergent biosynthetic pathways for the production of fosfomycin as found in different genera
Paper: Characterization of Two Late-Stage Enzymes Involved in Fosfomycin Biosynthesis in Pseudomonads. Philip Olivares, et al. ACS Chem Biol. ;12(2):456-463. PMC5315633, F1

Caption: (A) Convergent biosynthetic pathways for the production of fosfomycin as found in different genera. For the pathway in pseudomonads (top), the reactions that have been confirmed by experimental data are shown as single transformations. For the pathway from streptomycetes (bottom), only the methyl transfer step has not been definitively confirmed and is shown with dashed lines. For the pathway in Pseudomonas, the epoxide oxygen in fosfomycin is hypothesized to originate from the β-carbonyl of PnPy (shown in red). This has been confirmed for the pathway in Streptomyces. (B-C) Reactions catalyzed by the orthologous enzymes Psf4 and HppE on different enantiomers of 2-HPP. The reactions are drawn using oxygen and an electron source a performed initially, but recent studies show that the reactions can also proceed using hydrogen peroxide as a co-substrate.
